MNXR178627: RXNQT-4391.d

Reaction: sn-glycerol 3-phosphate (MNXM66) + O-(S-(9Z)-octadecenoylpantetheine-4'-phosphoryl)-L-serine residue (MNXM728702) = 1-Acyl-sn-glycerol 3-phosphate (MNXM728511) + ACP (MNXM740696)
Not balanced or not checked.
Compounds:
- sn-glycerol 3-phosphate (MNXM66; chebi:57597), C3H7O6P, charge -2, SMILES O=P([O-])([O-])OC[C@H](O)CO
- O-(S-(9Z)-octadecenoylpantetheine-4'-phosphoryl)-L-serine residue (MNXM728702; chebi:78783), C32H57N3O9PS*2, charge -1, SMILES [*]N[C@@H](COP(=O)([O-])OCC(C)(C)[C@@H](O)C(=O)NCCC(=O)NCCSC(=O)CCCCCCC/C=C\CCCCCCCC)C([*])=O
- 1-Acyl-sn-glycerol 3-phosphate (MNXM728511; seedM:cpd00517), C4H6O7P*, charge -2, SMILES [*]C(=O)OC[C@@H](O)COP(=O)([O-])[O-]
- ACP (MNXM740696; seedM:cpd11493)
EC numbers: 2.3.1.15 (glycerol-3-phosphate 1-O-acyltransferase)

The same reaction in each source database:
- ModelSEED rxn28974 (RXNQT-4391.d): 2 H+ + Glycerol-3-phosphate + Oleoyl-ACPs = 1-Acyl-sn-glycerol 3-phosphate + ACP
